MNXR147811: phosphoenolpyruvate:N-acyl-D-mannosamine-6-phosphate C-(1-carboxyvinyl)transferase (phosphate-hydrolysing, 2-carboxy-2-oxoethyl-forming)

Reaction: an N-acylneuraminate 9-phosphate + phosphate = N-acyl-D-mannosamine 6-phosphate + phosphoenolpyruvate + H2O
Not balanced or not checked.
Compounds:
- an N-acylneuraminate 9-phosphate (MNXM733301; chebi:57537), C10H14NO12P*, charge -3, SMILES [*]C(=O)N[C@H]1[C@H]([C@H](O)[C@H](O)COP(=O)([O-])[O-])OC(O)(C(=O)[O-])C[C@@H]1O
- phosphate (MNXM9; chebi:43474), HO4P, charge -2, SMILES [H]OP(=O)([O-])[O-]
- N-acyl-D-mannosamine 6-phosphate (MNXM733791; chebi:62169), C7H13NO9P*, charge 0, SMILES [*]C(=O)N[C@@H]1C(O)O[C@H](COP(=O)(O)O)[C@@H](O)[C@@H]1O
- phosphoenolpyruvate (MNXM73; chebi:58702), C3H2O6P, charge -3, SMILES C=C(OP(=O)([O-])[O-])C(=O)[O-]
- H2O (WATER; mnx:WATER), H2O, charge 0, SMILES [H]O[H]
EC numbers: 2.5.1.57 (N-acylneuraminate-9-phosphate synthase)

The same reaction in each source database:
- KEGG R02769 (phosphoenolpyruvate:N-acyl-D-mannosamine-6-phosphate C-(1-carboxyvinyl)transferase (phosphate-hydrolysing, 2-carboxy-2-oxoethyl-forming); N-acylneuraminate 9-phosphate pyruvate-lyase (pyruvate-phosphorylating)): N-Acylneuraminate 9-phosphate + Orthophosphate <=> N-Acyl-D-mannosamine 6-phosphate + Phosphoenolpyruvate + H2O
- ModelSEED rxn06239 (phosphoenolpyruvate:N-acyl-D-mannosamine-6-phosphate C-(1-carboxyvinyl)transferase (phosphate-hydrolysing, 2-carboxy-2-oxoethyl-forming); (pyruvate-phosphorylating); N-Acylneuraminate 9-phosphate pyruvate-lyase; N-acylneuraminate 9-phosphate pyruvate-lyase (pyruvate-phosphorylating); R02769): Phosphate + N-Acylneuraminate 9-phosphate = H2O + Phosphoenolpyruvate + N-Acyl-D-mannosamine 6-phosphate
